Pathway: CDP-diacylglycerol biosynthesis
Organism: Mycobacterium bovis (strain BCG / Pasteur 1173P2)

Class: Phospholipid metabolism

Sub-pathway: CDP-diacylglycerol from sn-glycerol 3-phosphate
Step 1 of 3: Glycerol-3-phosphate acyltransferase, gene plsB (BCG_2500c), UniProt A1KLH6, EC 2.3.1.15
  sn-glycerol 3-phosphate + an acyl-CoA = a 1-acyl-sn-glycero-3-phosphate + CoA [RHEA:15325]
  Location: Cell membrane; Peripheral membrane protein; Cytoplasmic side
  Evidence for the pathway: by sequence model
